MNXR131210: beta-glucosidase

Reaction: 4-methylumbelliferyl alpha-L-arabinoside (MNXM166421) + H2O (WATER) = 4-methylumbelliferone (MNXM3866) + alpha-L-arabinopyanose (MNXM735720)
Mass and charge balanced.
Compounds:
- 4-methylumbelliferyl alpha-L-arabinoside (MNXM166421; chebi:90130), C15H16O7, charge 0, SMILES CC1=CC(=O)OC2=C1C=CC(O[C@@H]1OC[C@H](O)[C@H](O)[C@H]1O)=C2
- H2O (WATER; mnx:WATER), H2O, charge 0, SMILES [H]O[H]
- 4-methylumbelliferone (MNXM3866; chebi:17224), C10H8O3, charge 0, SMILES CC1=CC(=O)OC2=C1C=CC(O)=C2
- alpha-L-arabinopyanose (MNXM735720; chebi:46987), C5H10O5, charge 0, SMILES O[C@@H]1[C@@H](O)[C@@H](O)CO[C@H]1O
EC numbers: 3.2.1.21 (beta-glucosidase)

The same reaction in each source database:
- SABIO-RK 12304: H2O + 4-Methylumbelliferyl-alpha-L-arabinopyranoside = alpha-L-Arabinose + 4-Methylumbelliferone
